Source: MiMeDB, the Microbial Metabolites Database

## Reactions (main precursor => main product)
Cytidine triphosphate => CMP-3-Deoxy-D-manno-octulosonate; enzyme: 3-deoxy-manno-octulosonate cytidylyltransferase; found in 1 microbe, among them Escherichia coli; source PathBank
Cytidine triphosphate => 4-(Cytidine 5'-diphospho)-2-C-methyl-D-erythritol; enzyme: 2-C-methyl-D-erythritol 4-phosphate cytidylyltransferase; found in 1 microbe, among them Escherichia coli; source PathBank
Cytidine triphosphate => CDP-DG(19:1(9Z)/18:1(9Z)); enzyme: Phosphatidate cytidylyltransferase; found in 1 microbe, among them Escherichia coli; source PathBank
Cytidine triphosphate => CDP-DG(16:1(9Z)/17:0cycw7c); enzyme: Phosphatidate cytidylyltransferase; found in 1 microbe, among them Escherichia coli; source PathBank
Cytidine triphosphate => Cytidylyl molybdenum cofactor; enzyme: Molybdenum cofactor cytidylyltransferase; found in 1 microbe, among them Escherichia coli; source PathBank
Cytidine triphosphate => CDP-Ethanolamine; enzyme: Ethanolamine-phosphate cytidylyltransferase; found in 1 microbe; source PathBank
Phosphorylcholine => Citicoline; enzyme: Choline-phosphate cytidylyltransferase; found in 1 microbe; source PathBank
Cytidine triphosphate => CDP-DG(10:0/10:0); enzyme: Phosphatidate cytidylyltransferase; found in 1 microbe; source PathBank
Cytidine triphosphate => CDP-DG(10:0/12:0); enzyme: Phosphatidate cytidylyltransferase; found in 1 microbe; source PathBank
Cytidine triphosphate => Pyrophosphate; enzyme: Phosphatidate cytidylyltransferase; found in 1 microbe, among them Escherichia coli; source PathBank
Cytidine triphosphate => Pyrophosphate; enzyme: Phosphatidate cytidylyltransferase; found in 1 microbe; source PathBank
Cytidine triphosphate => CDP-DG(14:0/16:0); enzyme: Phosphatidate cytidylyltransferase; found in 1 microbe, among them Escherichia coli; source PathBank
Cytidine triphosphate => CDP-DG(14:0/16:1(9Z)); enzyme: Phosphatidate cytidylyltransferase; found in 1 microbe, among them Escherichia coli; source PathBank
Cytidine triphosphate => CDP-DG(14:0/18:1(9Z)); enzyme: Phosphatidate cytidylyltransferase; found in 1 microbe, among them Escherichia coli; source PathBank
Cytidine triphosphate => CDP-DG(16:0/14:0); enzyme: Phosphatidate cytidylyltransferase; found in 1 microbe, among them Escherichia coli; source PathBank
Cytidine triphosphate => CDP-DG(16:0/16:0); enzyme: Phosphatidate cytidylyltransferase; found in 1 microbe, among them Escherichia coli; source PathBank
Cytidine triphosphate => CDP-DG(16:0/16:1(9Z)); enzyme: Phosphatidate cytidylyltransferase; found in 1 microbe, among them Escherichia coli; source PathBank
Cytidine triphosphate => CDP-DG(16:0/18:1(9Z)); enzyme: Phosphatidate cytidylyltransferase; found in 1 microbe, among them Escherichia coli; source PathBank
Cytidine triphosphate => CDP-DG(16:1(9Z)/14:0); enzyme: Phosphatidate cytidylyltransferase; found in 1 microbe, among them Escherichia coli; source PathBank
Cytidine triphosphate => CDP-DG(16:1(9Z)/16:0); enzyme: Phosphatidate cytidylyltransferase; found in 1 microbe, among them Escherichia coli; source PathBank
Cytidine triphosphate => CDP-DG(18:1(9Z)/14:0); enzyme: Phosphatidate cytidylyltransferase; found in 1 microbe, among them Escherichia coli; source PathBank
Cytidine triphosphate => CDP-DG(16:1(9Z)/16:1(9Z)); enzyme: Phosphatidate cytidylyltransferase; found in 1 microbe, among them Escherichia coli; source PathBank
Cytidine triphosphate => CDP-DG(16:1(9Z)/18:1(9Z)); enzyme: Phosphatidate cytidylyltransferase; found in 1 microbe, among them Escherichia coli; source PathBank
Cytidine triphosphate => CDP-DG(18:1(9Z)/16:0); enzyme: Phosphatidate cytidylyltransferase; found in 1 microbe, among them Escherichia coli; source PathBank
Cytidine triphosphate => CDP-DG(18:1(9Z)/16:1(9Z)); enzyme: Phosphatidate cytidylyltransferase; found in 1 microbe, among them Escherichia coli; source PathBank
Cytidine triphosphate => CDP-DG(18:1(9Z)/18:1(9Z)); enzyme: Phosphatidate cytidylyltransferase; found in 1 microbe, among them Escherichia coli; source PathBank
Cytidine triphosphate => CDP-DG(16:0/12:0); enzyme: Phosphatidate cytidylyltransferase; found in 1 microbe, among them Escherichia coli; source PathBank
Cytidine triphosphate => CDP-DG(16:1(9Z)/10:0); enzyme: Phosphatidate cytidylyltransferase; found in 1 microbe, among them Escherichia coli; source PathBank
Cytidine triphosphate => CDP-DG(16:1(9Z)/12:0); enzyme: Phosphatidate cytidylyltransferase; found in 1 microbe, among them Escherichia coli; source PathBank
Cytidine triphosphate => CDP-DG(16:1(9Z)/19:0); enzyme: Phosphatidate cytidylyltransferase; found in 1 microbe, among them Escherichia coli; source PathBank
Cytidine triphosphate => CDP-DG(17:0/16:1(9Z)); enzyme: Phosphatidate cytidylyltransferase; found in 1 microbe, among them Escherichia coli; source PathBank
Cytidine triphosphate => CDP-DG(18:0/10:0); enzyme: Phosphatidate cytidylyltransferase; found in 1 microbe, among them Escherichia coli; source PathBank
Cytidine triphosphate => CDP-DG(18:0/12:0); enzyme: Phosphatidate cytidylyltransferase; found in 1 microbe, among them Escherichia coli; source PathBank
Cytidine triphosphate => CDP-DG(18:1(11Z)/10:0); enzyme: Phosphatidate cytidylyltransferase; found in 1 microbe, among them Escherichia coli; source PathBank
Cytidine triphosphate => CDP-DG(18:1(11Z)/12:0); enzyme: Phosphatidate cytidylyltransferase; found in 1 microbe, among them Escherichia coli; source PathBank
Cytidine triphosphate => CDP-DG(18:1(11Z)/17:0); enzyme: Phosphatidate cytidylyltransferase; found in 1 microbe, among them Escherichia coli; source PathBank
Cytidine triphosphate => CDP-DG(18:1(11Z)/19:0); enzyme: Phosphatidate cytidylyltransferase; found in 1 microbe, among them Escherichia coli; source PathBank
Cytidine triphosphate => CDP-DG(19:0/16:1(9Z)); enzyme: Phosphatidate cytidylyltransferase; found in 1 microbe, among them Escherichia coli; source PathBank
Cytidine triphosphate => CDP-DG(19:0/18:1(11Z)); enzyme: Phosphatidate cytidylyltransferase; found in 1 microbe, among them Escherichia coli; source PathBank
Cytidine triphosphate => CDP-DG(18:2(9Z,12Z)/18:2(9Z,12Z)); enzyme: Phosphatidate cytidylyltransferase; found in 1 microbe, among them Escherichia coli; source PathBank
Cytidine triphosphate => CDP-DG(12:0/12:0); enzyme: Phosphatidate cytidylyltransferase; found in 1 microbe, among them Escherichia coli; source PathBank
Cytidine triphosphate => CDP-DG(19:1(9Z)/16:1(9Z)); enzyme: Phosphatidate cytidylyltransferase; found in 1 microbe, among them Escherichia coli; source PathBank
Cytidine triphosphate => CDP-DG(14:0/19:0cycv8c); enzyme: Phosphatidate cytidylyltransferase; found in 1 microbe, among them Escherichia coli; source PathBank
Cytidine triphosphate => CDP-DG(15:0cycw5/16:1(9Z)); enzyme: Phosphatidate cytidylyltransferase; found in 1 microbe, among them Escherichia coli; source PathBank
Cytidine triphosphate => CDP-DG(15:0cyclo/17:0cycw7c); enzyme: Phosphatidate cytidylyltransferase; found in 1 microbe, among them Escherichia coli; source PathBank
Cytidine triphosphate => CDP-DG(15:0cycw5/18:1(9Z)); enzyme: Phosphatidate cytidylyltransferase; found in 1 microbe, among them Escherichia coli; source PathBank
Cytidine triphosphate => CDP-DG(15:0cyclo/19:0cycv8c); enzyme: Phosphatidate cytidylyltransferase; found in 1 microbe, among them Escherichia coli; source PathBank
Cytidine triphosphate => CDP-DG(19:0cycv8c/14:0); enzyme: Phosphatidate cytidylyltransferase; found in 1 microbe, among them Escherichia coli; source PathBank
Cytidine triphosphate => CDP-DG(19:0cycv8c/15:0cyclo); enzyme: Phosphatidate cytidylyltransferase; found in 1 microbe, among them Escherichia coli; source PathBank
Cytidine triphosphate => CDP-DG(16:0/17:0cycw7c); enzyme: Phosphatidate cytidylyltransferase; found in 1 microbe, among them Escherichia coli; source PathBank
Cytidine triphosphate => CDP-DG(19:0cycv8c/16:1(9Z)); enzyme: Phosphatidate cytidylyltransferase; found in 1 microbe, among them Escherichia coli; source PathBank
Cytidine triphosphate => CDP-DG(19:0cycv8c/17:0cycw7c); enzyme: Phosphatidate cytidylyltransferase; found in 1 microbe, among them Escherichia coli; source PathBank
Cytidine triphosphate => CDP-DG(16:1(9Z)/15:0cycw5); enzyme: Phosphatidate cytidylyltransferase; found in 1 microbe, among them Escherichia coli; source PathBank
Cytidine triphosphate => CDP-DG(17:0cycw7c/18:1(9Z)); enzyme: Phosphatidate cytidylyltransferase; found in 1 microbe, among them Escherichia coli; source PathBank
Cytidine triphosphate => CDP-DG(17:0cycw7c/19:0cycv8c); enzyme: Phosphatidate cytidylyltransferase; found in 1 microbe, among them Escherichia coli; source PathBank
Cytidine triphosphate => CDP-DG(18:1(9Z)/15:0cyclo); enzyme: Phosphatidate cytidylyltransferase; found in 1 microbe, among them Escherichia coli; source PathBank
Cytidine triphosphate => CDP-DG(16:1(9Z)/19:0cycv8c); enzyme: Phosphatidate cytidylyltransferase; found in 1 microbe, among them Escherichia coli; source PathBank
Cytidine triphosphate => CDP-DG(18:1(9Z)/17:0cycw7c); enzyme: Phosphatidate cytidylyltransferase; found in 1 microbe, among them Escherichia coli; source PathBank
Cytidine triphosphate => CDP-DG(17:0cycw7c/15:0cyclo); enzyme: Phosphatidate cytidylyltransferase; found in 1 microbe, among them Escherichia coli; source PathBank
Cytidine triphosphate => CDP-DG(17:0cycw7c/16:0); enzyme: Phosphatidate cytidylyltransferase; found in 1 microbe, among them Escherichia coli; source PathBank
Cytidine triphosphate => CDP-DG(17:0cycw7c/16:1(9Z)); enzyme: Phosphatidate cytidylyltransferase; found in 1 microbe, among them Escherichia coli; source PathBank
Cytidine triphosphate => CDP-DG(17:0cycw7c/17:0cycw7c); enzyme: Phosphatidate cytidylyltransferase; found in 1 microbe, among them Escherichia coli; source PathBank
Cytidine triphosphate => CDP-DG(10:0/10:0); enzyme: Phosphatidate cytidylyltransferase; found in 1 microbe, among them Escherichia coli; source PathBank
Cytidine triphosphate => CDP-DG(16:0/12:0(3-OH)); enzyme: Phosphatidate cytidylyltransferase; found in 1 microbe, among them Escherichia coli; source PathBank
Cytidine triphosphate => CDP-DG(16:0/15:0); enzyme: Phosphatidate cytidylyltransferase; found in 1 microbe, among them Escherichia coli; source PathBank
Cytidine triphosphate => CDP-DG(10:0/12:0); enzyme: Phosphatidate cytidylyltransferase; found in 1 microbe, among them Escherichia coli; source PathBank
Cytidine triphosphate => CDP-DG(10:0/14:0); enzyme: Phosphatidate cytidylyltransferase; found in 1 microbe, among them Escherichia coli; source PathBank
Cytidine triphosphate => CDP-DG(16:0/18:0); enzyme: Phosphatidate cytidylyltransferase; found in 1 microbe, among them Escherichia coli; source PathBank
Cytidine triphosphate => CDP-DG(10:0/15:0); enzyme: Phosphatidate cytidylyltransferase; found in 1 microbe, among them Escherichia coli; source PathBank
Cytidine triphosphate => CDP-DG(10:0/16:0); enzyme: Phosphatidate cytidylyltransferase; found in 1 microbe, among them Escherichia coli; source PathBank
Cytidine triphosphate => CDP-DG(16:0/i-19:0); enzyme: Phosphatidate cytidylyltransferase; found in 1 microbe, among them Escherichia coli; source PathBank
Cytidine triphosphate => CDP-DG(10:0/16:1(9Z)); enzyme: Phosphatidate cytidylyltransferase; found in 1 microbe, among them Escherichia coli; source PathBank
Cytidine triphosphate => CDP-DG(16:1(9Z)/10:0(3-OH)); enzyme: Phosphatidate cytidylyltransferase; found in 1 microbe, among them Escherichia coli; source PathBank
Cytidine triphosphate => CDP-DG(10:0/18:0); enzyme: Phosphatidate cytidylyltransferase; found in 1 microbe, among them Escherichia coli; source PathBank
Cytidine triphosphate => CDP-DG(16:1(9Z)/12:0(3-OH)); enzyme: Phosphatidate cytidylyltransferase; found in 1 microbe, among them Escherichia coli; source PathBank
Cytidine triphosphate => CDP-DG(10:0/18:1(9Z)); enzyme: Phosphatidate cytidylyltransferase; found in 1 microbe, among them Escherichia coli; source PathBank
Cytidine triphosphate => CDP-DG(16:1(9Z)/15:0); enzyme: Phosphatidate cytidylyltransferase; found in 1 microbe, among them Escherichia coli; source PathBank
Cytidine triphosphate => CDP-DG(16:1(9Z)/18:0); enzyme: Phosphatidate cytidylyltransferase; found in 1 microbe, among them Escherichia coli; source PathBank
Cytidine triphosphate => CDP-DG(16:1(9Z)/i-19:0); enzyme: Phosphatidate cytidylyltransferase; found in 1 microbe; source PathBank

Reaction type: Transfer of a cytidylyl group